Pathway: selenocysteinyl-tRNA(Sec) biosynthesis
Organism: Legionella pneumophila (strain Corby)

Class: Aminoacyl-tRNA biosynthesis

Sub-pathway: L-seryl-tRNA(Sec) from L-serine and tRNA(Sec)
Step 1 of 1: Serine--tRNA ligase, gene serS (LPC_2833), UniProt A5IH84, EC 6.1.1.11
  tRNA(Ser) + L-serine + ATP = L-seryl-tRNA(Ser) + AMP + diphosphate + H(+) [RHEA:12292]
  tRNA(Sec) + L-serine + ATP = L-seryl-tRNA(Sec) + AMP + diphosphate + H(+) [RHEA:42580]
  Location: Cytoplasm
  Function: Catalyzes the attachment of serine to tRNA(Ser). Is also able to aminoacylate tRNA(Sec) with serine, to form the misacylated tRNA L-seryl-tRNA(Sec), which will be further converted into selenocysteinyl-tRNA(Sec).
  Evidence for the pathway: by sequence model
